guanylate cyclase soluble subunit beta
KEGG ortholog K12319
Symbol: GUCY1B
EC: 4.6.1.2

## Reactions catalysed
GTP <=> 3',5'-Cyclic GMP + Diphosphate (R00434)

## Pathways
Purine metabolism (map00230)
Metabolic pathways (map01100)
cGMP-PKG signaling pathway (map04022)
Vascular smooth muscle contraction (map04270)
Gap junction (map04540)
Platelet activation (map04611)
Circadian entrainment (map04713)
Long-term depression (map04730)
Oxytocin signaling pathway (map04921)
Renin secretion (map04924)
Salivary secretion (map04970)

## Functional classification
Enzymes > 4. Lyases > 4.6  Phosphorus-oxygen lyases > 4.6.1  Phosphorus-oxygen lyases (only sub-subclass identified to date) > 4.6.1.2  guanylate cyclase

## Genes in model organisms
Homo sapiens (human): GUCY1B1
Mus musculus (house mouse): Gucy1b2, Gucy1b1
Drosophila melanogaster (fruit fly): Gycbeta100B
Caenorhabditis elegans (nematode): gcy-32, gcy-36, gcy-35
Rattus norvegicus (rat): Gucy1b1, Gucy1b2
Danio rerio (zebrafish): gucy1b1, gucy1b2

## Cross-references
GO: 0004383

## References
Giuili G et al. Molecular cloning of the cDNAs coding for the two subunits of soluble guanylyl cyclase from human brain. FEBS Lett 304:83-8 (1992) PMID:1352257
